KAT5 (lysine acetyltransferase 5)
Homo sapiens, OmniPath curated transcription factor targets

Targets, with the resources that list them (5):
- ERCC1 (ERCC excision repair 1, endonuclease non-catalytic subunit): CollecTRI, TRRUST; PMID 22159227
- GMPS (guanosine monophosphate synthase): CollecTRI, TRRUST; PMID 21453247
- HDC (histidine decarboxylase): CollecTRI, ExTRI, TRRUST; PMID 17827213
- IL2 (interleukin 2): CollecTRI, TRRUST; PMID 11145913
- STAT3 (signal transducer and activator of transcription 3): CollecTRI, TRRUST; PMID 12551922
